CTP biosynthesis via de novo pathway in Bartonella quintana (strain Toulouse) (Rochalimaea quintana)

Class: Pyrimidine metabolism

Sub-pathway: UDP from UMP (UMPK route)
Step 1 of 1: Uridylate kinase, gene pyrH (BQ06990), UniProt Q6FZN2, EC 2.7.4.22
  UMP + ATP = UDP + ADP [RHEA:24400]
  Regulation: Inhibited by UTP.
  Location: Cytoplasm
  Function: Catalyzes the reversible phosphorylation of UMP to UDP.
  Evidence for the pathway: by sequence model

Sub-pathway: CTP from UDP
Step 2 of 2: CTP synthase, gene pyrG (BQ04860), UniProt Q6G027, EC 6.3.4.2
  UTP + L-glutamine + ATP + H2O = CTP + L-glutamate + ADP + phosphate + 2 H(+) [RHEA:26426]
  L-glutamine + H2O = L-glutamate + NH4(+) [RHEA:15889]
  UTP + NH4(+) + ATP = CTP + ADP + phosphate + 2 H(+) [RHEA:16597]
  Regulation: Allosterically activated by GTP, when glutamine is the substrate; GTP has no effect on the reaction when ammonia is the substrate. The allosteric effector GTP functions by stabilizing the protein conformation that binds the tetrahedral intermediate(s) formed during glutamine hydrolysis. Inhibited by the product CTP, via allosteric rather than competitive inhibition.
  Function: Catalyzes the ATP-dependent amination of UTP to CTP with either L-glutamine or ammonia as the source of nitrogen. Regulates intracellular CTP levels through interactions with the four ribonucleotide triphosphates.
  Evidence for the pathway: by sequence model
